Organism: Homo sapiens
Source: UniProt family, family

Members (3):
- ABCF1, ABCF2, ABCF3

Category: ABC transporter superfamily, ABCF